Pathway: L-methionine biosynthesis via de novo pathway
Organism: Thermococcus kodakarensis (strain ATCC BAA-918 / JCM 12380 / KOD1) (Pyrococcus kodakaraensis (strain KOD1))

Class: Amino-acid biosynthesis

Member: Methionine synthase, gene metE (TK1446), UniProt Q5JH51, EC 2.1.1.-
  Cofactors: Zn(2+)
  Function: Catalyzes the transfer of a methyl group to L-homocysteine resulting in methionine formation. The physiological methyl donor is unknown.
  Evidence for the pathway: by sequence model
